# (R)-2-Hydroxyacid
KEGG compound C02489
Also called: (R)-2-Hydroxycarboxylate; (R)-2-Hydroxycarboxylic acid

Properties
Formula: C2H3O3R

Reactions
(S)-2-Haloacid + H2O <=> (R)-2-Hydroxyacid + Halide (R03830, EC 3.8.1.10, 3.8.1.2)
(R)-2-Hydroxyacid + Acceptor <=> 2-Oxo acid + Reduced acceptor (R07155, EC 1.1.99.30)
(R)-2-Haloacid + H2O <=> (R)-2-Hydroxyacid + Halide (R07310, EC 3.8.1.11)
(R)-2-Hydroxyacid + NAD+ <=> 2-Oxo acid + NADH + H+ (R10222, EC 1.1.1.345)
(R)-2-Hydroxyacid + NADP+ <=> 2-Oxo acid + NADPH + H+ (R10528, EC 1.1.1.272)
(R)-2-Hydroxyacid + Quinone <=> 2-Oxo acid + Hydroquinone (R10625, EC 1.1.5.10)

Comment
Generic compound in reaction hierarchy

Cross-references
PubChem: 5502
